A biochemical reaction

Equation:
dATP + Pyruvate <=> dADP + Phosphoenolpyruvate

Compounds:
  Pyruvate (C00022, C3H4O3)
  Phosphoenolpyruvate (C00074, C3H5O6P)
  dATP (C00131, C10H16N5O12P3)
  dADP (C00206, C10H15N5O9P2)

Substrate-product pairs:
  dATP / dADP (RC00002)
  Pyruvate / Phosphoenolpyruvate (RC00015)

Pathways:
  Purine metabolism (map00230)
  Metabolic pathways (map01100)

Name of this reaction: dATP:pyruvate 2-O-phosphotransferase
KEGG reaction R01138

Enzymes:
  pyruvate kinase (EC 2.7.1.40)

Orthologs:
  pyruvate kinase (PK, pyk, K00873): human PKM; budding yeast CDC19, PYK2; Arabidopsis PKp3, AT2G36580, AT3G04050, PKP-ALPHA, AT3G25960, AT3G49160, AT3G52990, AT3G55650, AT3G55810, AT4G26390, AT5G08570, PKP-BETA1, AT5G56350, AT5G63680; E. coli pykF, pykA
  pyruvate kinase isozymes R/L (PKLR, K12406): human PKLR

Cross-references:
  RHEA: 30730
